Curated chemical-gene interactions, Comparative Toxicogenomics Database
Organism: Xenopus laevis

The compound affects the expression of mRNA:
- ANKEF1, ARL5A, CDK5R2, DUSP1, ERRFI1, FAT1, GATA4, GDF3, GPR84, LFNG, LIG1, SHANK2 (PMID 15298682)

Compound: SU 5402 (MeSH C105686)
